Organism: Helicobacter pylori (strain P12)

Sub-pathway: 7,8-dihydroneopterin triphosphate from GTP
Step 1 of 1: GTP cyclohydrolase 1, gene folE (HPP12_0925), UniProt B6JME9, EC 3.5.4.16
  GTP + H2O = 7,8-dihydroneopterin 3'-triphosphate + formate + H(+) [RHEA:17473]
  Evidence for the pathway: by sequence model

Pathway: 7,8-dihydroneopterin triphosphate biosynthesis (cofactor biosynthesis) in Helicobacter pylori (strain P12).
